Guardians of the Genome: BRCA2 and Its Partners
Guardians of the Genome: BRCA2 and Its Partners. Hang Phuong Le, et al. Genes (Basel). 2021 Aug;12(8):1229. PMC8394001, F3

Roles of BRCA2 in replication fork restart. Under replication stress, stalled or collapsed forks can be restarted by several pathways, including fork reversal (A), homologous recombination to repair one-sided double-stranded breaks formed after fork collapse (B), fork repriming by translesion DNA synthesis bypassing the lesion (C), or by PrimPol-mediated replisome re-initiation downstream of the lesion followed by template switching to repair the associated gap (D). BRCA2 plays both homologous recombination (HR)-dependent and HR-independent roles to support fork restart and maintain fork stability. In fork reversal (A), stalled forks are reversed by RAD51 in two pathways involving DNA translocases (A1: SMARCAL1, ZANRB3, and HLTF; A2: FBH1)) to form chicken foot structures, which are susceptible to nuclease degradation by MRE11, EXO1, and DNA2. BRCA2 (in association with BRCA1 and PALB2), FANCD2, and ABRO1 protect reversed forks against MRE11- and EXO1-mediated resection (A1), while 53BP1, FANCA, BOD1L, and VHL prevent DNA2-mediated degradation (A2). Whether the two pathways generate alternate DNA structures is not known. Reversed forks are restored primarily by the RAD51, MUS81, POLD3 pathway and secondarily by the BRCA2, PALB2, and POLη pathway. The repair of one-sided DSBs (B) by HR is presumed to occur in a fashion highly analogous to the repair of two-sided DSBs (see ) including the critical mediator function of BRCA2 in RAD51 filament formation. BRCA2 appears to play no role in translesion DNA synthesis (C). Finally, BRCA2 plays a crucial role to facilitate RAD51-mediated HR to repair DNA gaps left behind re-initiated forks (D) by template switching. Arrowheads represent the 3′-OH end.

Possible Homo sapiens genes, matched automatically to the figure's text: RAD51, SMARCAL1, HLTF, FBH1, MUS81, PRIMPOL, MRE11, EXO1, DNA2, PALB2, BRCA2, BRCA1, FANCD2, FANCA, VHL, POLD3
Possible Mus musculus genes, matched automatically to the figure's text: Rad51, Smarcal1, Hltf, Fbh1, Mus81, Primpol, Exo1, Dna2, Palb2, Brca2, Brca1, Fancd2, Fanca, Vhl, Pold3
